enterobactin biosynthesis (MetaCyc pathway; reactions matched in BKMS-react)

1. ATP + 2,3-dihydroxybenzoate = diphosphate + (2,3-dihydroxybenzoyl)adenylate
   enzyme: no enzyme assigned; 2,3-dihydroxybenzoate-[aryl-carrier protein] ligase (EC 6.2.1.71) [Escherichia coli K-12 entE; Bacillus subtilis subsp. subtilis str. 168 dhbE]
   note: the first step of two-step reaction (see R12777, R01504+R12776); natural substrates
   ids: KEGG R01504; MetaCyc DHBAMPLIG-RXN; BRENDA BR53292
2. ATP + L-serine = diphosphate + (L-seryl)adenylate
   enzyme: L-serine-[L-seryl-carrier protein] ligase (EC 6.2.1.72) [Escherichia coli K-12 entF]; no enzyme assigned
   note: natural substrates
   ids: MetaCyc ENTF-RXN; SABIO-RK 981; BRENDA BR53318
3. apo-[2,3-dihydroxybenzoyl-carrier protein] + coenzyme A = holo-[2,3-dihydroxybenzoyl-carrier protein] + adenosine 3,5'-bisphosphate + H+
   enzyme: holo-[acyl-carrier-protein] synthase (EC 2.7.8.7) [Homo sapiens AASDHPPT; Mus musculus Aasdhppt; Saccharomyces cerevisiae S288C LYS5, PPT2; Escherichia coli K-12 acpS, acpT; Bacillus subtilis subsp. subtilis str. 168 acpS, sfp]
   note: natural substrates, protein
   ids: MetaCyc ENTDB-RXN
4. apo-[EntF L-seryl-carrier protein] + coenzyme A = holo-[EntF L-seryl-carrier protein] + adenosine 3,5'-bisphosphate + H+
   enzyme: holo-[acyl-carrier-protein] synthase (EC 2.7.8.7) [Homo sapiens AASDHPPT; Mus musculus Aasdhppt; Saccharomyces cerevisiae S288C LYS5, PPT2; Escherichia coli K-12 acpS, acpT; Bacillus subtilis subsp. subtilis str. 168 acpS, sfp]
   note: natural substrates, protein
   ids: MetaCyc RXN-15889
5. (2,3-dihydroxybenzoyl)adenylate + holo-[2,3-dihydroxybenzoyl-carrier protein] = 2,3-dihydroxybenzoyl-[2,3-dihydroxybenzoyl-carrier protein] + AMP + H+
   enzyme: no enzyme assigned
   note: natural substrates, protein
   ids: MetaCyc RXN0-6442
6. holo-[EntF L-seryl-carrier protein] + (L-seryl)adenylate = seryl-[EntF L-seryl-carrier protein] + AMP + H+
   enzyme: no enzyme assigned
   note: natural substrates, protein
   ids: MetaCyc RXN-15890
7. 2,3-dihydroxybenzoyl-[2,3-dihydroxybenzoyl-carrier protein] + seryl-[EntF L-seryl-carrier protein] = holo-[2,3-dihydroxybenzoyl-carrier protein] + N-(2,3-dihydroxybenzoyl)-seryl-[EntF L-seryl-carrier protein] + H+
   enzyme: no enzyme assigned
   note: natural substrates, protein
   ids: MetaCyc RXN-15891
8. N-(2,3-dihydroxybenzoyl)-seryl-[EntF L-seryl-carrier protein] = enterobactin + holo-[EntF L-seryl-carrier protein]
   enzyme: no enzyme assigned
   note: natural substrates, protein
   ids: MetaCyc ENTG-RXN
Gene names in square brackets are Swiss-Prot proteins with that EC number.